Air Pollutants (part 47 of 49)
Mus musculus, Comparative Toxicogenomics Database, MeSH D000393

- [Air Pollutants results in increased abundance of Particulate Matter] which results in increased expression of ZFP322A mRNA (PMID 29883952)
- [Air Pollutants results in increased abundance of Ozone] which results in decreased expression of ZFP329 mRNA (PMID 34911549)
- [Air Pollutants results in increased abundance of Particulate Matter] which results in increased expression of ZFP335 mRNA (PMID 32579111)
- [Air Pollutants results in increased abundance of [Ozone co-treated with Soot]] which results in decreased expression of ZFP346 mRNA (PMID 34911549)
- [Air Pollutants results in increased abundance of Ozone] which results in decreased expression of ZFP352 mRNA (PMID 27106289)
- [Air Pollutants results in increased abundance of [Ozone co-treated with Soot]] which results in increased expression of ZFP354B mRNA (PMID 34911549)
- [Air Pollutants results in increased abundance of [Ozone co-treated with Soot]] which results in decreased expression of ZFP366 mRNA (PMID 34911549)
- [Air Pollutants results in increased abundance of Ozone] which results in decreased expression of ZFP366 mRNA (PMID 34911549)
- [Air Pollutants results in increased abundance of Particulate Matter] which results in decreased expression of ZFP366 mRNA (PMID 29883952)
- [Air Pollutants results in increased abundance of Particulate Matter] which results in increased expression of ZFP382 mRNA (PMID 32579111)
- [Air Pollutants results in increased abundance of Particulate Matter] which results in increased expression of ZFP384 mRNA (PMID 32579111)
- [Air Pollutants results in increased abundance of [Ozone co-treated with Soot]] which results in decreased expression of ZFP39 mRNA (PMID 34911549)
- [Air Pollutants results in increased abundance of Particulate Matter] which results in increased expression of ZFP408 mRNA (PMID 32579111)
- [Air Pollutants results in increased abundance of [Ozone co-treated with Soot]] which affects the expression of ZFP41 mRNA (PMID 34911549)
- [Air Pollutants results in increased abundance of Ozone] which results in increased expression of ZFP41 mRNA (PMID 34911549)
- [Air Pollutants results in increased abundance of Particulate Matter] which results in increased expression of ZFP420 mRNA (PMID 36008994)
- [Air Pollutants results in increased abundance of Ozone] which results in decreased expression of ZFP438 mRNA (PMID 34911549)
- [Air Pollutants results in increased abundance of Particulate Matter] which results in increased expression of ZFP46 mRNA (PMID 32579111)
- [Air Pollutants results in increased abundance of Ozone] which results in decreased expression of ZFP462 mRNA (PMID 27106289)
- [Air Pollutants results in increased abundance of Particulate Matter] which results in increased expression of ZFP512B mRNA (PMID 32579111)
- [Air Pollutants results in increased abundance of [Ozone co-treated with Soot]] which results in decreased expression of ZFP521 mRNA (PMID 34911549)
- [Air Pollutants results in increased abundance of Particulate Matter] which results in increased expression of ZFP53 mRNA (PMID 32579111)
- [Air Pollutants results in increased abundance of Soot] which results in decreased expression of ZFP53 mRNA (PMID 34911549)
- [Air Pollutants results in increased abundance of Particulate Matter] which results in increased expression of ZFP536 mRNA (PMID 32579111)
- [Air Pollutants results in increased abundance of Ozone] which results in increased expression of ZFP54 mRNA (PMID 34911549)
- [Air Pollutants results in increased abundance of [Ozone co-treated with Soot]] which results in decreased expression of ZFP558 mRNA (PMID 34911549)
- [Air Pollutants results in increased abundance of [Ozone co-treated with Soot]] which results in increased expression of ZFP560 mRNA (PMID 34911549)
- [Air Pollutants results in increased abundance of Ozone] which results in increased expression of ZFP568 mRNA (PMID 34911549)
- [Air Pollutants results in increased abundance of Particulate Matter] which results in increased expression of ZFP574 mRNA (PMID 32579111)
- [Air Pollutants results in increased abundance of Particulate Matter] which results in increased expression of ZFP592 mRNA (PMID 32579111)
- [Air Pollutants results in increased abundance of Soot] which results in increased expression of ZFP609 mRNA (PMID 34911549)
- [Air Pollutants results in increased abundance of Ozone] which results in increased expression of ZFP619 mRNA (PMID 34911549)
- [Air Pollutants results in increased abundance of Particulate Matter] which results in increased expression of ZFP626 mRNA (PMID 29883952)
- [Air Pollutants results in increased abundance of Particulate Matter] which results in increased expression of ZFP628 mRNA (PMID 32579111)
- [Air Pollutants results in increased abundance of [Ozone co-treated with Soot]] which results in decreased expression of ZFP641 mRNA (PMID 34911549)
- [Air Pollutants results in increased abundance of Ozone] which results in decreased expression of ZFP641 mRNA (PMID 27106289, 34911549)
- [Air Pollutants results in increased abundance of Particulate Matter] which results in increased expression of ZFP646 mRNA (PMID 32579111)
- [Air Pollutants results in increased abundance of [Ozone co-treated with Soot]] which results in decreased expression of ZFP652 mRNA (PMID 34911549)
- [Air Pollutants results in increased abundance of [Ozone co-treated with Soot]] which results in increased expression of ZFP655 mRNA (PMID 34911549)
- [Air Pollutants results in increased abundance of Ozone] which results in increased expression of ZFP655 mRNA (PMID 34911549)
- [Air Pollutants results in increased abundance of Particulate Matter] which results in decreased expression of ZFP663 mRNA (PMID 32579111)
- [Air Pollutants results in increased abundance of Particulate Matter] which results in increased expression of ZFP663 mRNA (PMID 29883952)
- [Air Pollutants results in increased abundance of [Ozone co-treated with Soot]] which results in increased expression of ZFP668 mRNA (PMID 34911549)
- [Air Pollutants results in increased abundance of [Ozone co-treated with Soot]] which results in decreased expression of ZFP69 mRNA (PMID 34911549)
- [Air Pollutants results in increased abundance of Ozone] which results in decreased expression of ZFP704 mRNA (PMID 27106289)
- [Air Pollutants results in increased abundance of Particulate Matter] which results in increased expression of ZFP704 mRNA (PMID 32579111)
- [Air Pollutants results in increased abundance of Ozone] which results in decreased expression of ZFP707 mRNA (PMID 34911549)
- [Air Pollutants results in increased abundance of Particulate Matter] which results in decreased expression of ZFP715 mRNA (PMID 29883952)
- [Air Pollutants results in increased abundance of [Ozone co-treated with Soot]] which results in decreased expression of ZFP740 mRNA (PMID 34911549)
- [Air Pollutants results in increased abundance of Particulate Matter] which results in increased expression of ZFP746 mRNA (PMID 32579111)
- [Air Pollutants results in increased abundance of Particulate Matter] which results in decreased expression of ZFP770 mRNA (PMID 29883952)
- [Air Pollutants results in increased abundance of Particulate Matter] which results in increased expression of ZFP787 mRNA (PMID 29883952)
- [Air Pollutants results in increased abundance of Soot] which results in decreased expression of ZFP799 mRNA (PMID 34911549)
- [Air Pollutants results in increased abundance of Particulate Matter] which results in decreased expression of ZFP804B mRNA (PMID 29883952)
- [Air Pollutants results in increased abundance of Particulate Matter] which results in decreased expression of ZFP810 mRNA (PMID 34356074)
- [Air Pollutants results in increased abundance of Ozone] which results in increased expression of ZFP819 mRNA (PMID 34911549)
- [Air Pollutants results in increased abundance of [Ozone co-treated with Soot]] which results in decreased expression of ZFP831 mRNA (PMID 34911549)
- [Air Pollutants results in increased abundance of Particulate Matter] which results in increased expression of ZFP831 mRNA (PMID 32579111)
- [Air Pollutants results in increased abundance of Particulate Matter] which results in increased expression of ZFP865 mRNA (PMID 32579111)
- [Air Pollutants results in increased abundance of [Ozone co-treated with Soot]] which results in decreased expression of ZFP874B mRNA (PMID 34911549)
- [Air Pollutants results in increased abundance of Particulate Matter] which results in decreased expression of ZFP92 mRNA (PMID 29883952)
- [Air Pollutants results in increased abundance of [Ozone co-treated with Soot]] which results in decreased expression of ZFP931 mRNA (PMID 34911549)
- [Air Pollutants results in increased abundance of [Ozone co-treated with Soot]] which results in decreased expression of ZFP939 mRNA (PMID 34911549)
- [Air Pollutants results in increased abundance of [Ozone co-treated with Soot]] which results in decreased expression of ZFP94 mRNA (PMID 34911549)
- [Air Pollutants results in increased abundance of Particulate Matter] which results in increased expression of ZFP944 mRNA (PMID 32579111)
- [Air Pollutants results in increased abundance of Particulate Matter] which results in decreased expression of ZFP949 mRNA (PMID 29883952)
- [Air Pollutants results in increased abundance of [Ozone co-treated with Soot]] which results in decreased expression of ZFP959 mRNA (PMID 34911549)
- [Air Pollutants results in increased abundance of Particulate Matter] which results in decreased expression of ZFP964 mRNA (PMID 29883952)
- [Air Pollutants results in increased abundance of [Ozone co-treated with Soot]] which results in decreased expression of ZFP966 mRNA (PMID 34911549)
- [Air Pollutants results in increased abundance of Particulate Matter] which results in increased expression of ZFP966 mRNA (PMID 32579111)
- [Air Pollutants results in increased abundance of [Ozone co-treated with Soot]] which results in increased expression of ZFP991 mRNA (PMID 34911549)
- [Air Pollutants results in increased abundance of [Ozone co-treated with Soot]] which results in decreased expression of ZFTA mRNA (PMID 34911549)
- [Air Pollutants results in increased abundance of Particulate Matter] which results in increased expression of ZFYVE26 mRNA (PMID 32579111)
- [Air Pollutants results in increased abundance of Particulate Matter] which results in increased expression of ZFYVE27 mRNA (PMID 32579111)
- [Air Pollutants results in increased abundance of Particulate Matter] which results in increased expression of ZFYVE28 mRNA (PMID 32579111)
- [Air Pollutants results in increased abundance of [Ozone co-treated with Soot]] which results in decreased expression of ZGPAT mRNA (PMID 34911549)
- [Air Pollutants results in increased abundance of Particulate Matter] which results in increased expression of ZKSCAN2 mRNA (PMID 32579111)
- [Air Pollutants results in increased abundance of Ozone] which results in decreased expression of ZKSCAN4 mRNA (PMID 27106289)
- [Air Pollutants results in increased abundance of Particulate Matter] which results in increased expression of ZMIZ1 mRNA (PMID 32579111)
- [Air Pollutants results in increased abundance of Particulate Matter] which results in increased expression of ZMIZ2 mRNA (PMID 32579111)
- [Air Pollutants results in increased abundance of [Ozone co-treated with Soot]] which results in increased expression of ZMYM1 mRNA (PMID 34911549)
- [Air Pollutants results in increased abundance of Ozone] which results in decreased expression of ZMYM5 mRNA (PMID 34911549)
- [Air Pollutants results in increased abundance of [Ozone co-treated with Soot]] which results in increased expression of ZMYND10 mRNA (PMID 34911549)
- [Air Pollutants results in increased abundance of Particulate Matter] which results in increased expression of ZMYND15 mRNA (PMID 34416640)
- [Air Pollutants results in increased abundance of [Ozone co-treated with Soot]] which results in increased expression of ZMYND19 mRNA (PMID 34911549)
- [Air Pollutants results in increased abundance of Ozone] which results in increased expression of ZMYND19 mRNA (PMID 34911549)
- [Air Pollutants results in increased abundance of Particulate Matter] which results in increased expression of ZMYND8 mRNA (PMID 32579111)
- [Air Pollutants results in increased abundance of Particulate Matter] which results in increased expression of ZNFX1 mRNA (PMID 32579111)
- [Air Pollutants results in increased abundance of [Ozone co-treated with Soot]] which results in increased expression of ZNRD2 mRNA (PMID 34911549)
- [Air Pollutants results in increased abundance of Ozone] which results in decreased expression of ZRANB1 mRNA (PMID 34911549)
- [Air Pollutants results in increased abundance of [Ozone co-treated with Soot]] which results in increased expression of ZRANB3 mRNA (PMID 34911549)
- [Air Pollutants results in increased abundance of Ozone] which results in increased expression of ZRANB3 mRNA (PMID 34911549)
- [Air Pollutants results in increased abundance of [Ozone co-treated with Soot]] which results in decreased expression of ZRSR2-PS1 mRNA (PMID 34911549)
- [Air Pollutants results in increased abundance of Ozone] which results in decreased expression of ZRSR2-PS1 mRNA (PMID 34911549)
- [Air Pollutants results in increased abundance of Particulate Matter] which results in increased expression of ZSCAN25 mRNA (PMID 32579111)
- [Air Pollutants results in increased abundance of [Ozone co-treated with Soot]] which results in decreased expression of ZSCAN26 mRNA (PMID 34911549)
- [Air Pollutants results in increased abundance of Particulate Matter] which results in increased expression of ZSWIM1 mRNA (PMID 32579111)
- [Air Pollutants results in increased abundance of [Ozone co-treated with Soot]] which results in increased expression of ZSWIM2 mRNA (PMID 34911549)
- [Air Pollutants results in increased abundance of Ozone] which results in increased expression of ZSWIM2 mRNA (PMID 34911549)
- [Air Pollutants results in increased abundance of Particulate Matter] which results in increased expression of ZSWIM4 mRNA (PMID 36008994)
- [Air Pollutants results in increased abundance of Particulate Matter] which results in increased expression of ZSWIM8 mRNA (PMID 32579111)
- [Air Pollutants results in increased abundance of [Ozone co-treated with Soot]] which results in increased expression of ZWILCH mRNA (PMID 34911549)
- [Air Pollutants results in increased abundance of Ozone] which results in increased expression of ZWILCH mRNA (PMID 34911549)
- [Air Pollutants results in increased abundance of Particulate Matter] which results in decreased expression of ZWILCH mRNA (PMID 36008994)
- [Air Pollutants results in increased abundance of [Ozone co-treated with Soot]] which results in decreased expression of ZYX mRNA (PMID 34911549)
- [Air Pollutants results in increased abundance of Ozone] which results in decreased expression of ZYX mRNA (PMID 34911549)
- [Air Pollutants results in increased abundance of Particulate Matter] which results in increased expression of ZYX mRNA (PMID 32579111)
- [Air Pollutants results in increased abundance of Particulate Matter] which results in increased expression of ZZEF1 mRNA (PMID 32579111)
- [Air Pollutants results in increased abundance of Soot] which results in decreased expression of ZZEF1 mRNA (PMID 34911549)

Effects on cell and tissue processes:
- [Air Pollutants results in increased abundance of Particulate Matter] which results in increased adipose tissue development, in Body Regions (PMID 32004873)
- Air Pollutants results in decreased adult locomotory behavior (PMID 24690596)
- [Air Pollutants results in increased abundance of Particulate Matter] which affects aerobic respiration (PMID 24886175)
- [Air Pollutants results in increased abundance of Particulate Matter] which affects amino acid metabolic process, in Plasma (PMID 39002939)
- [[Air Pollutants results in increased abundance of Particulate Matter] which affects amino acid metabolic process] which affects the abundance of Cystathionine, in Plasma (PMID 39002939)
- [Air Pollutants results in increased abundance of Particulate Matter] which results in increased apoptotic process, in Lung (PMID 29753072)
- [Air Pollutants results in increased abundance of Particulate Matter] which results in increased apoptotic process, in RAW 264.7 Cells (PMID 36008994)
- PRKAA2 protein affects the reaction [[Air Pollutants results in increased abundance of Particulate Matter] which results in increased apoptotic process], in Lung (PMID 29753072)
- [PRKAA2 protein affects the susceptibility to [Air Pollutants results in increased abundance of Particulate Matter]] which affects apoptotic process, in Lung (PMID 29753072)
- [Air Pollutants results in increased abundance of Particulate Matter] which results in increased astrocyte activation, in Hypothalamus (PMID 32569800)
- [Air Pollutants results in increased abundance of Particulate Matter] which results in increased astrocyte activation, in Olfactory Bulb (PMID 32569800)
- [Air Pollutants results in increased abundance of Particulate Matter] which results in increased astrocyte cell migration, in Hypothalamus (PMID 25358444)
- N-(3,5-bis(trifluoromethyl)phenyl)-5-chloro-2-hydroxybenzamide inhibits the reaction [[Air Pollutants results in increased abundance of Particulate Matter] which results in increased astrocyte cell migration], in Hypothalamus (PMID 25358444)
- [Air Pollutants results in increased abundance of [Ozone co-treated with Soot]] which affects ATP metabolic process, in Lung (PMID 34911549)
- [[Air Pollutants results in increased abundance of [Ozone co-treated with Soot]] which affects ATP metabolic process] which results in decreased abundance of Adenosine Triphosphate, in Lung (PMID 34911549)
- [Air Pollutants results in increased abundance of Particulate Matter] which results in increased behavior (PMID 32636363)
- [Air Pollutants results in increased abundance of Particulate Matter] which affects blood circulation, in Uterine Artery (PMID 39002939)
- [Air Pollutants results in increased abundance of Particulate Matter] which affects bone growth, in Femur (PMID 37792558)
- [Air Pollutants results in increased abundance of Particulate Matter] which affects brain development, in Fetus (PMID 39002939)
- [Air Pollutants results in increased abundance of Particulate Matter] which affects brown fat cell proliferation, in Adipose Tissue, Brown (PMID 38705039)
- [Air Pollutants results in increased abundance of [Ozone co-treated with Soot]] which results in increased cell population proliferation, in Lung (PMID 34911549)
- [[Air Pollutants results in increased abundance of [Ozone co-treated with Soot]] which results in increased cell population proliferation] which results in increased expression of MKI67 protein, in Lung (PMID 34911549)
- [Air Pollutants results in increased abundance of Particulate Matter] which results in decreased cell population proliferation, in RAW 264.7 Cells (PMID 36008994)
- [Air Pollutants results in increased abundance of Particulate Matter] which results in increased cell population proliferation, in Aorta, Myocytes, Smooth Muscle, Cells, Cultured (PMID 30682754)
- [Air Pollutants results in increased abundance of Particulate Matter] which results in increased cell population proliferation, in Pulmonary Artery, Myocytes, Smooth Muscle (PMID 30682754)
- [Air Pollutants results in increased abundance of Ozone] which results in decreased cell redox homeostasis, in Pulmonary Alveoli (PMID 25010831)
- sodium bisulfide inhibits the reaction [[Air Pollutants results in increased abundance of Ozone] which results in decreased cell redox homeostasis], in Pulmonary Alveoli (PMID 25010831)
- [Air Pollutants results in increased abundance of Particulate Matter] which results in decreased cellular iron ion homeostasis, in Neural Stem Cells, Cell Line, Tumor (PMID 35608139)
- [[Air Pollutants results in increased abundance of Particulate Matter] which results in decreased cellular iron ion homeostasis] which results in increased abundance of Iron, in Neural Stem Cells, Cell Line, Tumor (PMID 35608139)
- ferrostatin-1 inhibits the reaction [[Air Pollutants results in increased abundance of Particulate Matter] which results in decreased cellular iron ion homeostasis], in Neural Stem Cells, Cell Line, Tumor (PMID 35608139)
- ferrostatin-1 inhibits the reaction [[[Air Pollutants results in increased abundance of Particulate Matter] which results in decreased cellular iron ion homeostasis] which results in increased abundance of Iron], in Neural Stem Cells, Cell Line, Tumor (PMID 35608139)
- [Air Pollutants results in increased abundance of Particulate Matter] which affects cellular metabolic process, in Body Regions (PMID 24886175)
- [Air Pollutants results in increased abundance of Particulate Matter] which results in decreased cellular metabolic process, in RAW 264.7 Cells (PMID 36008994)
- [Air Pollutants results in increased abundance of Particulate Matter] which results in increased cellular metabolic process, in Aorta, Myocytes, Smooth Muscle, Cells, Cultured (PMID 30682754)
- [Air Pollutants results in increased abundance of Particulate Matter] which affects cellular nitric oxide homeostasis, in RAW 264.7 Cells (PMID 36008994)
- [[Air Pollutants results in increased abundance of Particulate Matter] which affects cellular nitric oxide homeostasis] which results in increased abundance of Nitrites, in RAW 264.7 Cells, Extracellular Fluid (PMID 36008994)
- Air Pollutants affects cholesterol homeostasis, in Serum (PMID 24045146)
- [Air Pollutants results in increased abundance of Particulate Matter] which affects cholesterol metabolic process, in Liver (PMID 32780721)
- [Air Pollutants results in increased abundance of Particulate Matter] which affects cholesterol metabolic process, in Serum (PMID 39979029)
- [[Air Pollutants results in increased abundance of Particulate Matter] which affects cholesterol metabolic process] which results in increased abundance of Cholesterol, in Liver (PMID 32780721)
- [[Air Pollutants results in increased abundance of Particulate Matter] which affects cholesterol metabolic process] which results in increased abundance of Cholesterol, in Serum (PMID 39979029)
- [Air Pollutants results in increased abundance of Particulate Matter] which affects coenzyme A metabolic process, in Plasma (PMID 39002939)
- [[Air Pollutants results in increased abundance of Particulate Matter] which affects coenzyme A metabolic process] which affects the abundance of Coenzyme A, in Plasma (PMID 39002939)
- [Air Pollutants results in increased abundance of Particulate Matter] which results in increased collagen fibril organization, in Lung (PMID 29753072, 33780121)
- [Air Pollutants results in increased abundance of Particulate Matter] which results in increased collagen fibril organization, in Liver (PMID 39979029)
- [[Air Pollutants results in increased abundance of Particulate Matter] which results in increased collagen fibril organization] which results in increased abundance of Hydroxyproline, in Lung (PMID 33780121)
- PRKAA2 protein affects the reaction [[Air Pollutants results in increased abundance of Particulate Matter] which results in increased collagen fibril organization], in Lung (PMID 29753072)
- [PRKAA2 protein affects the susceptibility to [Air Pollutants results in increased abundance of Particulate Matter]] which affects collagen fibril organization, in Lung (PMID 29753072)
- [Air Pollutants results in increased abundance of [Ozone co-treated with Soot]] which results in decreased cytochrome-c oxidase activity, in Lung, Mitochondria (PMID 34911549)
- [Air Pollutants results in increased abundance of Ozone] which results in decreased cytochrome-c oxidase activity, in Lung, Mitochondria (PMID 34911549)
- [Air Pollutants results in increased abundance of Particulate Matter] which affects detection of oxidative stress, in Hippocampus (PMID 34150234)
- [[Air Pollutants results in increased abundance of Particulate Matter] which affects detection of oxidative stress] which results in increased abundance of Malondialdehyde, in Hippocampus (PMID 34150234)
- [Air Pollutants results in increased abundance of Particulate Matter] which results in increased detection of oxidative stress, in Aorta, Thoracic (PMID 34327871)
- [Air Pollutants results in increased abundance of Particulate Matter] which results in increased detection of oxidative stress, in Brain (PMID 39180775)
- [[Air Pollutants results in increased abundance of Particulate Matter] which results in increased detection of oxidative stress] which results in increased abundance of S-(3-hydroxypropyl)cysteine N-acetate, in Aorta, Thoracic (PMID 34327871)
- [[Air Pollutants results in increased abundance of Particulate Matter] which results in increased detection of oxidative stress] which results in increased abundance of Thiobarbituric Acid Reactive Substances, in Aorta, Thoracic (PMID 34327871)
- [Air Pollutants results in increased abundance of Particulate Matter] which results in decreased DNA methylation, in Lung (PMID 30731271)
- Acetylcysteine inhibits the reaction [[[Air Pollutants results in increased abundance of Particulate Matter] which results in increased DNA modification] which results in increased abundance of 8-Hydroxy-2'-Deoxyguanosine], in Lung (PMID 29753072)
- Acetylcysteine inhibits the reaction [PRKAA2 protein affects the reaction [[[Air Pollutants results in increased abundance of Particulate Matter] which results in increased DNA modification] which results in increased abundance of 8-Hydroxy-2'-Deoxyguanosine]], in Lung (PMID 29753072)
- [Air Pollutants results in increased abundance of Particulate Matter] which results in increased DNA modification, in Lung (PMID 29753072)
- [Air Pollutants results in increased abundance of Particulate Matter] which results in increased DNA modification, in Heart (PMID 29753072)
- [[Air Pollutants results in increased abundance of Particulate Matter] which results in increased DNA modification] which results in increased abundance of 8-Hydroxy-2'-Deoxyguanosine, in Lung (PMID 29753072)
- [[Air Pollutants results in increased abundance of Particulate Matter] which results in increased DNA modification] which results in increased abundance of 8-Hydroxy-2'-Deoxyguanosine, in Heart (PMID 29753072)
- PRKAA2 protein affects the reaction [[[Air Pollutants results in increased abundance of Particulate Matter] which results in increased DNA modification] which results in increased abundance of 8-Hydroxy-2'-Deoxyguanosine], in Lung (PMID 29753072)
- PRKAA2 protein affects the reaction [[[Air Pollutants results in increased abundance of Particulate Matter] which results in increased DNA modification] which results in increased abundance of 8-Hydroxy-2'-Deoxyguanosine], in Heart (PMID 29753072)
- [Air Pollutants results in increased abundance of Particulate Matter] which affects dopamine metabolic process, in Urine (PMID 33241196)
- [[Air Pollutants results in increased abundance of Particulate Matter] which affects dopamine metabolic process] which results in increased abundance of Dopamine, in Urine (PMID 33241196)
- [Air Pollutants results in increased abundance of Particulate Matter] which results in decreased energy reserve metabolic process, in Body Regions (PMID 25358444)
- N-(3,5-bis(trifluoromethyl)phenyl)-5-chloro-2-hydroxybenzamide inhibits the reaction [[Air Pollutants results in increased abundance of Particulate Matter] which results in decreased energy reserve metabolic process], in Body Regions (PMID 25358444)
- [Air Pollutants results in increased abundance of Ozone] promotes the reaction [Ovalbumin results in increased eosinophil extravasation], in Pulmonary Alveoli (PMID 24188200)
- [Air Pollutants results in increased abundance of Ozone] which results in increased eosinophil extravasation, in Lung (PMID 28891433)
- [Air Pollutants results in increased abundance of Ozone] which results in increased eosinophil extravasation, in Pulmonary Alveoli (PMID 23019345, 26731380, 27106289)
- [Dexamethasone co-treated with SB 239063] inhibits the reaction [[Air Pollutants results in increased abundance of Ozone] promotes the reaction [Ovalbumin results in increased eosinophil extravasation]], in Pulmonary Alveoli (PMID 24188200)
- [IL2RG protein co-treated with RAG2 protein] promotes the reaction [[Air Pollutants results in increased abundance of Ozone] which results in increased eosinophil extravasation], in Lung (PMID 28891433)
- [MBL1 co-treated with MBL2] promotes the reaction [[Air Pollutants results in increased abundance of Ozone] which results in increased eosinophil extravasation], in Pulmonary Alveoli (PMID 27106289)
- sodium bisulfide inhibits the reaction [[Air Pollutants results in increased abundance of Ozone] which results in increased eosinophil extravasation], in Pulmonary Alveoli (PMID 26731380)
- [Air Pollutants results in increased susceptibility to OVAL protein] which affects eosinophil homeostasis, in Lung, Eosinophils (PMID 28495853)
- [[Air Pollutants results in increased abundance of Particulate Matter] which co-treated with Ovalbumin] results in increased eosinophil migration, in Lung (PMID 36068749)
- [Air Pollutants results in increased abundance of Particulate Matter] which results in increased eosinophil migration, in Nasal Mucosa (PMID 29679058)
- [[Air Pollutants results in increased abundance of Particulate Matter] which results in increased leukocyte migration involved in inflammatory response] which results in increased eosinophil migration, in Lung (PMID 33780121)
